IMPA1 (inositol(myo)-1(or 4)-monophosphatase 1)
Signalling relations curated in SPIKE. Organism: Homo sapiens.

Interacts with: IMPA1 (Y2H) [PMID 16189514]; IMPA1 (Y2H) [PMID 16189514]